N-acetylmuramate degradation in Rhizobium rhizogenes (strain K84 / ATCC BAA-868) (Agrobacterium radiobacter)

Class: Amino-sugar metabolism

Member: N-acetylmuramic acid 6-phosphate etherase, gene murQ (Arad_8937), UniProt B9JJJ9, EC 4.2.1.126
  N-acetyl-D-muramate 6-phosphate + H2O = N-acetyl-D-glucosamine 6-phosphate + (R)-lactate [RHEA:26410]
  Evidence for the pathway: by sequence model
